EC 4.6.1.2: guanylate cyclase (BRENDA) (part 17 of 20)
Reaction: GTP = 3',5'-cyclic GMP + diphosphate

Cloning (continued):
- expression in Sf9 insect cells; Homo sapiens [Kosarikov 2001, Koglin 2004, Schmidt 2003]
- expression of a Trx-tagged miniGC-C, comprising the extracellular domain, in Escherichia coli strain AD494(DE3) using expression vector pET-32a; Sus scrofa [Lauber 2009]
- expression of alpha1 and beta1 subunits and mutant enzyme in COSm6 and A7r5 smooth muscle cells; Rattus norvegicus [Zhou 2008b]
- expression of alpha1 and beta1 subunits in Sf9 insect cells; Homo sapiens [Koglin 2003]
- expression of alpha1 and beta1 subunits of sGC in Sf9 insect cells; Homo sapiens [Lee 2000]
- expression of His-tagged heterodimeric full-length and N-terminal fragments of Manduca sexta sGC in Escherichia coli strains BL21(DE3); Manduca sexta [Hu 2008]
- expression of His-tagged soluble guanylate cyclase in Spodoptera frugiperda SF9 cells using the baculovirus transfection method; Homo sapiens [Emmons 2009]
- expression of His-tagged truncated cyclase domain in Escherichia coli C41. The mutant enzyme E497K/C566D is expressed the N-terminal YFP-tagged constructs in oocytes; Blastocladiella emersonii, Catenaria anguillulae [Scheib 2018]
- expression of isoform alpha2,beta1 in Sf9 cells; Homo sapiens [Russwurm 1998]
- expression of sGC in BE2 human neuroblastoma cell line and in Spodoptera frugiperda SF9 cells, quantitative expression analysis of sGC splice variants, overview; Homo sapiens [Sharina 2008]
- expression of sGC in insect cells; Homo sapiens [Ruiz-Stewart 2004]
- expression of sGC in Sf9 insect cells and COS-7 cells; Rattus norvegicus [Lamothe 2004]
- expression of sGCalpha and sGCbeta subunit in Sf1 insect cells; Homo sapiens [Martin 2003]
- expression of the heme-free alpha1-subunit/H105F beta1-subunit sGC mutant in COS-7 cells; Mus musculus [Zhou 2008a]
- expression of the His6-tagged truncated enzyme mutant in CT26 mouse colon cancer cells, subclining in 293T cells; Mus musculus [Snook 2008]
- expression of the intracellular domain of GCC in Sf21 insect cells; Homo sapiens [Vijayachandra 2000]
- expression of wild-type alpha1beta2 sGC enzyme in Spodoptera frugiperda Sf9 cells, and of heme domain mutants in Escherichia coli; Rattus norvegicus [Derbyshire 2008]
- expression of wild-type and C122A mutant enzymes in COS-7 cells; Bos taurus [Maron 2009]
- expression of wild-type and mutant enzymes in COS-7 cells; Mus musculus [Duda 2009]
- expression of wild-type and mutant in Sf9 cells; Caldanaerobacter subterraneus subsp. tengcongensis [Martin 2006]
- expression of wild-type GFP-tagged RetGC1 and commercially available dsRet-tagged RetGC1 in HEK-293 cells, co-expression with either fluorescently tagged or non-tagged guanylyl cyclase activating protein 1, with inactivated metal binding in individual EF-hands, in cell membranes. The uniform cellular distribution of GCAP1, also in the nucleus, drastically changes when the cells express both GCAP1-GFP and RetGC1, GCAP1 is then depleted from the nuclei and only observed in the cytoplasm of the cells, overview; Homo sapiens [Peshenko 2008]
- full-length genomic gcy gene sequence fused to the GFP gene and injected into wild-type animals; Caenorhabditis elegans [Inada 2006]
- functional chimeras between the catalytic domains of the mycobacterial adenylyl cyclase Rv1625c and a Paramecium guanylyl cyclase; Paramecium tetraurelia [Linder 2004]
- functional transient expression of GC-D HEK-293T cell membranes, expression of His-tagged intracellular cyclase domain of GC-D consisting of GC-D residues 850-1110 in insect HiFive cells by using the baculovirus expression system; Mus musculus [Sun 2009]
- GC-A gene, genotyping of hypertensive and normotensive Japanese, association of CT dinucleotide repeat polymorphism in the 5'-flanking region of the GC-A gene with essential hypertension in the Japanese, overview; Homo sapiens [Usami 2008]
- gene CsGC-YO1, DNA and amino acid sequence determination and analysis, quantitative expression by real-time PCR assay, expression of the extracellular domain of CsGC-YO1 in Escherichia coli; Callinectes sapidus [Zheng 2008]
- gene CsGC-YO1, DNA and amino acid sequence determination and analysis, tissue expression analysis, expression of the extracellular domain of CsGC-YO1 in Escherichia coli; Callinectes sapidus [Zheng 2008]
- gene CYG12 encodes the soluble isozyme; Chlamydomonas reinhardtii [Winger 2008]
- gene encoding isozyme Gyc-89Da, expression analysis and promoter analysis, expression in Saccharomces cerevisiae; Drosophila melanogaster [Morton 2008]
- gene encoding isozyme Gyc-89Db, expression analysis and promoter analysis, expression in Saccharomces cerevisiae; Drosophila melanogaster [Morton 2008]
- gene gc1, DNA and amino acid sequence determination, RET-GC1 expression analysis in retinal tissue, overview; Danio rerio [Raetscho 2009]
- gene gc2, DNA and amino acid sequence determination, RET-GC2 expression analysis in retinal tissue, overview; Danio rerio [Raetscho 2009]
- gene gc3, DNA and amino acid sequence determination, RET-GC3 expression analysis in retinal tissue, overview; Danio rerio [Raetscho 2009]
- genes gucy1a3 and gucy2F, DNA and amino acid sequence determination and analysis, and expression analysis. Overexpression of wild-type and mutant enzymes in zebrafish embryos; Danio rerio [Maddison 2009]
- Gyc-88E(1-597) expressed in S2 cells as a polyoma-tagged construct under the control of the metallothionein promoter; Drosophila melanogaster [Huang 2007]
- into pET-20b vector; Legionella pneumophila, Nostoc punctiforme [Boon 2006]
- into the pCRHT7 TOPOH-NT vector and expressed in Escherichia coli BL21 (DE3) pLysS cells; Arabidopsis thaliana [Kwezi 2007]
- isolation of two mRNA species for sGC beta2 with dissimilar 5'-untranslated regions from human kidney, translational mechanism of the sGC beta2-subunit, overview. Insertion of these regions between the two luciferase genes of a bicistronic vector and transfection into HeLa cells, both sGC beta2 leaders have internal ribosome entry site, IRES, activity in a cell-type dependent manner. The sGC beta2 IRES is functional in a wide range of cell lines, e.g. HeLa cells, Hep-G2 cells, COS-7 cells, and CCL-185 cells; Homo sapiens [Vazquez-Padron 2008]
- isozyme GC-A; Homo sapiens [Kuhn 2009]
- isozyme GC-B; Homo sapiens [Kuhn 2009]
- isozyme GC-C; Homo sapiens [Kuhn 2009]
- isozyme GC-F; Homo sapiens [Kuhn 2009]
- isozyme sGCalpha1; Mus musculus [Nishida 2009]
- isozymes GC-A to GC-G; Mus musculus [Kuhn 2009]
- isozymes GC-D, GC-E, to GC-G; Homo sapiens [Kuhn 2009]
- MDCK cell lines expressing HA-tagged GCC or HA-tagged GCC lacking the amino acids from the conserved 63 amino acid span; Rattus norvegicus [Hodson 2006]
- membrane-bound guanylate cyclase, phylogenetic analysis; Patiria pectinifera, Asterias amurensis, Asterias forbesi [Nakachi 2008]
- N-terminal heme-binding regions of subunit beta1 from soluble guanylate cyclase are generated by subcloning specific constructs into the Escherichia coli expression vector pET-20b. The shortest region that is subcloned, has heme-bound, and is expressed well is beta1(1-194); Rattus norvegicus [Karow 2005]
- overexpression in a baculovirus/Sf9 system; Bos taurus [Schrammel 1996]
- quantitative analysis of promoter activity and determination of transcriptional start sites within the 5'-flanking region of alpha1 and beta1 sGC using transiently transfected luciferase reporter constructs, expression in human aortic smooth muscle cells and in COS-7 cells; Homo sapiens [Marro 2008]
- sGC beta1 cDNA inserted between the NotI and XbaI sites of the plasmid pFastBac1, H6sGC alpha1 gene inserted between the NotI and XbaI sites of pFastBac1, expression in Sf9 cells; Rattus norvegicus [Winger 2007]
- the beta1 subunit of soluble guanylyl cyclase is expressed in Escherichia coli BL21 (DE3) pLysS cells; Rattus norvegicus [Ma 2010]
- the sGCalpha1 gene encodes for an essential part of the catalytic domain. Quantitative expression analysis by RT-PCR and relative levels of alpha1, alpha2, and beta1 subunit mRNA in male KO tissues versus male wild-type tissues; Mus musculus [Dhaese 2008b]
- transfection of COS-7 cell; Bos taurus [Duda 2015]
- transfection of HEK-293T cell; Homo sapiens [Otto 2017]
- transfection of Sf9 cells; Homo sapiens [Soemmer 2018]
- transient expression in COS-7 cells; Mus musculus, Bos taurus [Rosenzweig 2009]
- transient expression in COS-7 cells as GST-tagged enzyme, reconstitution of the Galphat-retGC interaction in COS-7 cells, overview; Homo sapiens [Rosenzweig 2009]
- transiently transfected into COS-7 cells; Drosophila melanogaster [Vermehren 2006]
- wild-type and mutant enzymes expressed in Sf21/baculovirus system; Rattus norvegicus [Chang 2005]
- wild-type sGC and mutant sGC constructs fused at the C-terminus to GFP and expressed in gc-null cells; Dictyostelium discoideum [Veltman 2006]

Purification:
- by affinity chromatography; Leishmania donovani [Karmakar 2006]
- by gel filtration; Arabidopsis thaliana [Kwezi 2007]
- by gel filtration and on nickel-agarose column, at least 95% pure; Caldanaerobacter subterraneus subsp. tengcongensis [Martin 2006]
- by metal affinity chromatography followed by gel filtration; Legionella pneumophila [Boon 2006]
- cobalt affinity column chromatography and Mono Q anion exchange column chromatography; Rattus norvegicus [Baskaran 2011a]
- fast method; Bos taurus [Russwurm 2005]
- from lung; Bos taurus [Roy 2008, Mayer 2008]
- from lung tissue; Bos taurus [Makino 2018]
- glutathione-Sepharose 4B resin column chromatography, Q-Sepharose column chromatography, and Talon resin column chromatography; Homo sapiens [Suryanarayana 2009]
- Gyc-88E(1-597) purified to more than 95% purity, by gel filtration and on anion-exchange column; Drosophila melanogaster [Huang 2007]
- native soluble guanylate cyclase from lung to high yield by two different steps of anion chromatography, hydroxyapatite chromatography, a third anion exchange chromatography, GTP affinity chromatography, and gel filtration; Bos taurus [Mathis 2008]
- Ni-NTA column chromatography, Ni-IDA column chromatography, and Superdex 75 gel filtration; Homo sapiens [Allerston 2013]
- Ni-NTA column chromatography, Q-Sepharose column chromatography, and Superdex 75 gel filtration; Rattus norvegicus [Ma 2010]
- nickel affinity column chromatography; Arabidopsis thaliana [Kwezi 2011]
- nickel HisTrap affinity column chromatography, HiTrap column chromatography, and Superdex 200 or Superdex 75 gel filtration; Homo sapiens [Seeger 2014]
- on Ni-NTA affinity column; Rattus norvegicus [Duda 2008]
- on Ni2+ column and anion-exchange column; Rattus norvegicus [Winger 2007]
- partial; Tetrahymena pyriformis, Homo sapiens [Nagao 1987, Bruene 1990]
- phosphorylated form; Arbacia punctulata [Ramarao 1988, Ramarao 1991]
- preparation of GC-C in membranes isolated from mouse colon; Mus musculus [Tian 2008]
- Q-Sepharose, Blue-Sepharose, hydroxyapatite, gel filtration; Homo sapiens [Koglin 2004]
- recombinant GC-D partially from HEK-293T cell membranes, recombinant His-tagged intracellular cyclase domain of GC-D consisting of GC-D residues 850-1110 in insect HiFive cells by nickel affinity chromatography; Mus musculus [Sun 2009]
- recombinant GST-tagged retGC from COS-7 cells by glutathione affinity chromatography; Homo sapiens [Rosenzweig 2009]
- recombinant His-tagged enzyme; Rattus norvegicus [Cary 2005]
- recombinant His-tagged heterodimeric full-length and N-terminal fragments of sGC from Escherichia coli by nickel affinity chromatography and gel filtration; Manduca sexta [Hu 2008]
- recombinant intracellular domain of GCC; Homo sapiens [Vijayachandra 2000]
- recombinant sGC; Rattus norvegicus, Homo sapiens [Lamothe 2004, Koglin 2003, Martin 2003, Lee 2000]
- recombinant sGC, ion-exchange, hydroxyapatite, gel filtration; Homo sapiens [Kosarikov 2001]
- recombinant soluble guanylate cyclase from Spodoptera frugiperda SF9 cells by anion exchange chromatography, nickel affinity chromatography, and again anion exchange chromatography on a porus resin; Homo sapiens [Emmons 2009]
- recombinant Trx-tagged miniGC-C, comprising the extracellular domain, from Escherichia coli strain AD494(DE3) by Co2+ affinity chromatography, dialysis and ultrafiltration, cleavage of the thioredoxin tag; Sus scrofa [Lauber 2009]
- Strep-Tactin1 Superflow column chromatography, Mono Q column chromatography; Rattus norvegicus [Haase 2010]
- truncated His-tagged guanylyl cyclase; Catenaria anguillulae [Scheib 2018]

Application:
- BR1 may belong to a class of guanylate cyclases that contains both a cytosolic kinase and GC domain; Arabidopsis thaliana [Kwezi 2007]
- GCC is involved in cytosolic apical sorting signals in epithelial cells, apical sorting determinant for GCC is a region of 11 highly conserved amino acids (PTPPTVENQQR) in the COOH terminus, which are essential for the normal polarization of GCC in MDCK cells. This sequence is sufficient to selectively target an unpolarized reporter protein, interleukin-2 receptor alpha-chain, to the apical membrane; Rattus norvegicus [Hodson 2006]
- NO-cGMP pathway modulates the neural circuitry in inner retina, preferentially within the cone pathway; Rattus norvegicus [Ding 2007]
- biochemical properties of Gyc-88E are unique for guanylate cyclases, the enzyme possibly functions as an oxygen sensor; Drosophila melanogaster [Huang 2007]
- bronchial smooth muscle cGMP-, but not cAMP-dependent, relaxant response is developmentally regulated and significantly reduced in the adult rat, correlates with the higher expression of the two isoforms and higher activity of sGC in newborn rat bronchial tissue; Rattus norvegicus [Belik 2007]
- cGMP suppresses pseudopod formation in the back of the cell, whereas the sGC protein refines pseudopod formation at the leading edge; Dictyostelium discoideum [Veltman 2006]
- coexistence of homologous and heterologous desensitization of GC-A in the same cell type, these reactions are mediated by different pathways, cross talk between phospholipid and natriuretic peptide signaling; Mus musculus [Mueller 2006]
- differences in the effects of ATP on signal transduction of GC-coupled natriuretic peptide receptor A between Wistar Kyoto and spontaneously hypertensive rats; Rattus norvegicus [Woodard 2006]
- intrinsic requirement of guanylate cyclases for stability and/or transport of a set of membrane-associated phototransduction proteins; Mus musculus [Baehr 2007]
- residues H104, Y140, the YxS/TxR motif and missing cysteines Cys78 and Cys214 are conserved in all the insect atypical sGC subunits; Bombyx mori, Caenorhabditis elegans, Apis mellifera, Manduca sexta, Tribolium castaneum, Anopheles gambiae, Drosophila pseudoobscura, Caldanaerobacter subterraneus subsp. tengcongensis [Vermehren 2006]
- residues H104, Y140, the YxS/TxR motif and missing cysteines Cys78 and Cys214 are conserved in all the insect atypical sGC subunits. Atypical sGCs can function as O2 sensors and can modulate sensitivity to sweet tastants; Drosophila melanogaster [Vermehren 2006]
- sGC has two NO-regulated activity states; Rattus norvegicus [Winger 2007]
- segments spanning amino acids alpha1 363-372, alpha1 403-422, alpha1 440-459, beta1 212-222, beta1 304-333, beta1 344-363, and beta1 381-400 within the predicted dimerization region are involved in the process of heterodimerization and therefore in expression of functional sGC; Rattus norvegicus [Rothkegel 2007]
- two nucleotide-binding sites with high and low affinity for GMP-CPP, one of the two sites constitutes the substrate site responsible for catalysis. The other site is the pseudosymmetric site, which exclusively serves as the binding site for YC-1 or BAY 41-2272; Bos taurus [Yazawa 2006]
- analysis (purified sGC can act as detector for NO-like bioactivity generated from nitrite and glycerol trinitrate and for NO released by heart and liver mitochondria); Bos taurus [Kollau 2009]
- diagnostics (CT and GA polymorphisms in the 5'-flanking region of the GC-A gene might be useful as susceptibility marker for hypertension); Homo sapiens [Usami 2008]
- drug development (the soluble guanylate cyclase is a target for compounds used in therapy of heart failure, e.g. nitric oxide-independent, soluble guanylate cyclase activator cinaciguat, BAY 58-2667, that induces vasodilation preferentially in diseased vessels, overview); Homo sapiens [Frey 2008a]
- medicine (NO-sGC pathway in the subnucleus caudalis is involved in mediating orofacial muscle hypersensitivity under acute inflammatory condition); Rattus norvegicus [Ro 2007]
- medicine (antiproliferative mechanisms induced by GCC ligands and exisulind negatively interact in colon cancer cells); Homo sapiens [Pitari 2006]
- medicine (crosstalk occurs between the NO-sGC and atrial natriuretic peptide-pGC pathways to regulate cGMP-dependent vasodilatation in vivo); Mus musculus, Homo sapiens [Madhani 2006]
- medicine (different roles of the natriuretic peptide and NO systems. In acute heart failure, the natriuretic peptide system plays a role in maintaining sodium excretion and glomerular filtration rate, while the function of the NO system is in the maintenance of renal blood flow. These two cGMP activating systems function through two distinct GC enzymes, playing a key role in maintaining renal function in acute heart failure); Canis lupus familiaris [Martin 2007]

References:
[Ramarao 1988] Ramarao, C.S.; Garbers, D.L. Purification and properties of the phosphorylated form of guanylate cyclase (1988), J. Biol. Chem., 263, 1524-1529.
[Nagao 1987] Nagao,S.; Nozawa, Y. Properties of digitonin-solubilized calmodulin-dependent guanylate cyclase from the plasma membranes of Tetrahymena pyriformis NT-1 cells (1987), Arch. Biochem. Biophys., 252, 179-187.
[Russwurm 1998] Russwurm, M.; Behrends, S.; Harteneck, C.; Koesling, D. Functional properties of a naturally occurring isoform of soluble guanylyl cyclase (1998), Biochem. J., 335, 125-130.
[Bruene 1990] Bruene, B.; Schmidt, K.U.; Ullrich, V. Activation of soluble guanylate cyclase by carbon monoxide and inhibition by superoxide anion (1990), Eur. J. Biochem., 192, 683-688.
[Schrammel 1996] Schrammel, D.; Koesling, D.; Gorren, A.C.F.; Chevion, M.; Schmidt, K.; Mayer, B. Inhibition of purified soluble guanylyl cyclase by copper ions (1996), Biochem. Pharmacol., 52, 1041-1045.
[Ramarao 1991] Ramarao, C.S.; Garbers, D.L. Purification of membrane form of guanylyl cyclase (1991), Methods Enzymol., 195, 373-376.
[Kosarikov 2001] Kosarikov, D.N.; Young, P.; Uversky, V.N.; Gerber, N.C. Human soluble guanylate cyclase: functional expression, purification and structural characterization (2001), Arch. Biochem. Biophys., 388, 185-197.
[Koglin 2004] Koglin, M.; Behrends, S. Native human nitric oxide sensitive guanylyl cyclase: purification and characterization (2004), Biochem. Pharmacol., 67, 1579-1585.
[Vijayachandra 2000] Vijayachandra, K.; Guruprasad, M.; Bhandari, R.; Manjunath, U.H.; Somesh, B.P.; Srinivasan, N.; Suguna, K.; Visweswariah, S.S. Biochemical characterization of the intracellular domain of the human guanylyl cyclase C receptor provides evidence for a catalytically active homotrimer (2000), Biochemistry, 39, 16075-16083.
[Lamothe 2004] Lamothe, M.; Chang, F.J.; Balashova, N.; Shirokov, R.; Beuve, A. Functional Characterization of Nitric Oxide and YC-1 Activation of Soluble Guanylyl Cyclase: Structural Implication for the YC-1 Binding Site? (2004), Biochemistry, 43, 3039-3048.
[Schmidt 2003] Schmidt, P.; Schramm, M.; Schroder, H.; Stasch, J.P. Mechanisms of nitric oxide independent activation of soluble guanylyl cyclase (2003), Eur. J. Pharmacol., 468, 167-174.
[Koglin 2003] Koglin, M.; Behrends, S. A Functional domain of the a1 subunit of soluble guanylyl cyclase is necessary for activation of the enzyme by nitric oxide and YC-1 but is not involved in heme binding (2003), J. Biol. Chem., 278, 12590-12597.
[Martin 2003] Martin, E.; Sharina, I.; Kots, A.; Murad, F. A constitutively activated mutant of human soluble guanylyl cyclase (sGC): Implication for the mechanism of sGC activation (2003), Proc. Natl. Acad. Sci. USA, 100, 9208-9213.
[Ruiz-Stewart 2004] Ruiz-Stewart, I.; Tiyyagura, S.R.; Lin, J.E.; Kazerounian, S.; Pitari, G.M.; Schulz, S.; Martin, E.; Murad, F.; Waldman, S.A. Guanylyl cyclase is an ATP sensor coupling nitric oxide signaling to cell metabolism (2004), Proc. Natl. Acad. Sci. USA, 101, 37-42.
[Lee 2000] Lee, Y.C.; Martin, E.; Murad, F. Human recombinant soluble guanylyl cyclase: expression, purification, and regulation (2000), Proc. Natl. Acad. Sci. USA, 97, 10763-10768.
[Karow 2005] Karow, D.S.; Pan, D.; Davis, J.H.; Behrends, S.; Mathies, R.A.; Marletta, M.A. Characterization of functional heme domains from soluble guanylate cyclase (2005), Biochemistry, 44, 16266-16274.
[Linder 2004] Linder, J.U.; Castro, L.I.; Guo, Y.L.; Schultz, J.E. Functional chimeras between the catalytic domains of the mycobacterial adenylyl cyclase Rv1625c and a Paramecium guanylyl cyclase (2004), FEBS Lett., 568, 151-154.
[Chang 2005] Chang, F.J.; Lemme, S.; Sun, Q.; Sunahara, R.K.; Beuve, A. Nitric oxide-dependent allosteric inhibitory role of a second nucleotide binding site in soluble guanylyl cyclase (2005), J. Biol. Chem., 280, 11513-11519.
[Russwurm 2005] Russwurm, M.; Koesling, D. Purification and characterization of NO-sensitive guanylyl cyclase (2005), Methods Enzymol., 396, 492-501.
[Cary 2005] Cary, S.P.; Winger, J.A.; Marletta, M.A. Tonic and acute nitric oxide signaling through soluble guanylate cyclase is mediated by nonheme nitric oxide, ATP, and GTP (2005), Proc. Natl. Acad. Sci. USA, 102, 13064-13069.
[Woodard 2006] Woodard, G.E.; Zhao, J.; Rosado, J.A. Different effect of ATP on ANP receptor guanylyl cyclase in spontaneously hypertensive and normotensive rats (2006), Acta Physiol. (Oxf.), 188, 195-206.
[Belik 2007] Belik, J.; Hehne, N.; Pan, J.; Behrends, S. Soluble guanylate cyclase-dependent relaxation is reduced in the adult rat bronchial smooth muscle (2007), Am. J. Physiol. Lung Cell Mol. Physiol., 292, L699-L703.
[Martin 2007] Martin, F.L.; Supaporn, T.; Chen, H.H.; Sandberg, S.M.; Matsuda, Y.; Jougasaki, M.; Burnett, J.C. Distinct roles for renal particulate and soluble guanylyl cyclases in preserving renal function in experimental acute heart failure (2007), Am. J. Physiol. Regul. Integr. Comp. Physiol., 293, R1580-R1585.
[Duda 2008] Duda, T.; Sharma, R.K. ONE-GC membrane guanylate cyclase, a trimodal odorant signal transducer (2008), Biochem. Biophys. Res. Commun., 367, 440-445.
[Huang 2007] Huang, S.H.; Rio, D.C.; Marletta, M.A. Ligand binding and inhibition of an oxygen-sensitive soluble guanylate cyclase, Gyc-88E, from Drosophila (2007), Biochemistry, 46, 15115-15122.
[Madhani 2006] Madhani, M.; Okorie, M.; Hobbs, A.J.; MacAllister, R.J. Reciprocal regulation of human soluble and particulate guanylate cyclases in vivo (2006), Br. J. Pharmacol., 149, 797-801.
[Ro 2007] Ro, J.Y.; Lee, J.; Capra, N.F.; Zhang, Y. Role of soluble guanylate cyclase in the trigeminal subnucleus caudalis in capsaicin-induced muscle hypersensitivity (2007), Brain Res., 1184, 141-148.
[Mueller 2006] Mueller, D.; Cortes-Dericks, L.; Budnik, L.T.; Brunswig-Spickenheier, B.; Pancratius, M.; Speth, R.C.; Mukhopadhyay, A.K.; Middendorff, R. Homologous and lysophosphatidic acid-induced desensitization of the atrial natriuretic peptide receptor, guanylyl cyclase-A, in MA-10 leydig cells (2006), Endocrinology, 147, 2974-2985.
[Inada 2006] Inada, H.; Ito, H.; Satterlee, J.; Sengupta, P.; Matsumoto, K.; Mori, I. Identification of guanylyl cyclases that function in thermosensory neurons of Caenorhabditis elegans (2006), Genetics, 172, 2239-2252.
[Karmakar 2006] Karmakar, S.; Ukil, A.; Mukherjee, S.; Das, P.K. Regulation of guanylyl cyclase by intracellular Ca2+ in relation to the infectivity of the protozoan parasite, Leishmania donovani (2006), Int. J. Biochem. Cell Biol., 38, 1277-1289.
[Yazawa 2006] Yazawa, S.; Tsuchiya, H.; Hori, H.; Makino, R. Functional characterization of two nucleotide-binding sites in soluble guanylate cyclase (2006), J. Biol. Chem., 281, 21763-21770.
[Boon 2006] Boon, E.M.; Davis, J.H.; Tran, R.; Karow, D.S.; Huang, S.H.; Pan, D.; Miazgowicz, M.M.; Mathies, R.A.; Marletta, M.A. Nitric oxide binding to prokaryotic homologs of the soluble guanylate cyclase beta1 H-NOX domain (2006), J. Biol. Chem., 281, 21892-21902.
[Martin 2006] Martin, E.; Berka, V.; Bogatenkova, E.; Murad, F.; Tsai, A.L. Ligand selectivity of soluble guanylyl cyclase: effect of the hydrogen-bonding tyrosine in the distal heme pocket on binding of oxygen, nitric oxide, and carbon monoxide (2006), J. Biol. Chem., 281, 27836-27845.
[Baehr 2007] Baehr, W.; Karan, S.; Maeda, T.; Luo, D.G.; Li, S.; Bronson, J.D.; Watt, C.B.; Yau, K.W.; Frederick, J.M.; Palczewski, K. The function of guanylate cyclase 1 and guanylate cyclase 2 in rod and cone photoreceptors (2007), J. Biol. Chem., 282, 8837-8847.
[Winger 2007] Winger, J.A.; Derbyshire, E.R.; Marletta, M.A. Dissociation of nitric oxide from soluble guanylate cyclase and heme-nitric oxide/oxygen binding domain constructs (2007), J. Biol. Chem., 282, 897-907.
[Ding 2007] Ding, J.D.; Weinberg, R.J. Distribution of soluble guanylyl cyclase in rat retina (2007), J. Comp. Neurol., 502, 734-745.
[Vermehren 2006] Vermehren, A.; Langlais, K.K.; Morton, D.B. Oxygen-sensitive guanylyl cyclases in insects and their potential roles in oxygen detection and in feeding behaviors (2006), J. Insect Physiol., 52, 340-348.
[Veltman 2006] Veltman, D.M.; Van Haastert, P.J. Guanylyl cyclase protein and cGMP product independently control front and back of chemotaxing Dictyostelium cells (2006), Mol. Biol. Cell, 17, 3921-3929.
[Pitari 2006] Pitari, G.M.; Li, T.; Baksh, R.I.; Waldman, S.A. Exisulind and guanylyl cyclase C induce distinct antineoplastic signaling mechanisms in human colon cancer cells (2006), Mol. Cancer Ther., 5, 1190-1196.
[Rothkegel 2007] Rothkegel, C.; Schmidt, P.M.; Atkins, D.J.; Hoffmann, L.S.; Schmidt, H.H.; Schroeder, H.; Stasch, J.P. Dimerization region of soluble guanylate cyclase characterized by bimolecular fluorescence complementation in vivo (2007), Mol. Pharmacol., 72, 1181-1190.
[Kwezi 2007] Kwezi, L.; Meier, S.; Mungur, L.; Ruzvidzo, O.; Irving, H.; Gehring, C. The Arabidopsis thaliana brassinosteroid receptor (AtBRI1) contains a domain that functions as a guanylyl cyclase in vitro (2007), PLoS ONE, 2, e449.
[Hodson 2006] Hodson, C.A.; Ambrogi, I.G.; Scott, R.O.; Mohler, P.J.; Milgram, S.L. Polarized apical sorting of guanylyl cyclase C is specified by a cytosolic signal (2006), Traffic, 7, 456-464.
[Zhou 2008a] Zhou, Z.; Pyriochou, A.; Kotanidou, A.; Dalkas, G.; van Eickels, M.; Spyroulias, G.; Roussos, C.; Papapetropoulos, A. Soluble guanylyl cyclase activation by HMR-1766 (ataciguat) in cells exposed to oxidative stress (2008), Am. J. Physiol. Heart Circ. Physiol., 295, H1763-H1771.
[Zhou 2008b] Zhou, Z.; Sayed, N.; Pyriochou, A.; Roussos, C.; Fulton, D.; Beuve, A.; Papapetropoulos, A. Protein kinase G phosphorylates soluble guanylyl cyclase on serine 64 and inhibits its activity (2008), Arterioscler. Thromb. Vasc. Biol., 28, 1803-1810.
[Rosenzweig 2009] Rosenzweig, D.H.; Nair, K.S.; Levay, K.; Peshenko, I.V.; Crabb, J.W.; Dizhoor, A.M.; Slepak, V.Z. Interaction of retinal guanylate cyclase with the alpha subunit of transducin: potential role in transducin localization (2009), Biochem. J., 417, 803-812.
[Derbyshire 2008] Derbyshire, E.R.; Gunn, A.; Ibrahim, M.; Spiro, T.G.; Britt, R.D.; Marletta, M.A. Characterization of two different five-coordinate soluble guanylate cyclase ferrous-nitrosyl complexes (2008), Biochemistry, 47, 3892-3899.
[Raetscho 2009] Raetscho, N.; Scholten, A.; Koch, K.W. Expression profiles of three novel sensory guanylate cyclases and guanylate cyclase-activating proteins in the zebrafish retina (2009), Biochim. Biophys. Acta, 1793, 1110-1114.
[Tian 2008] Tian, X.; Michal, A.M.; Li, P.; Wolfe, H.R.; Waldman, S.A.; Wickstrom, E. STa peptide analogs for probing guanylyl cyclase C (2008), Biopolymers, 90, 713-723.
[Winger 2008] Winger, J.A.; Derbyshire, E.R.; Lamers, M.H.; Marletta, M.A.; Kuriyan, J. The crystal structure of the catalytic domain of a eukaryotic guanylate cyclase (2008), BMC Struct. Biol., 8, 42.
[Nishida 2009] Nishida, T.; Yu, J.D.; Minamishima, S.; Sips, P.Y.; Searles, R.J.; Buys, E.S.; Janssens, S.; Brouckaert, P.; Bloch, K.D.; Ichinose, F. Protective effects of nitric oxide synthase 3 and soluble guanylate cyclase on the outcome of cardiac arrest and cardiopulmonary resuscitation in mice (2009), Crit. Care Med., 37, 256-262.
[Vazquez-Padron 2008] Vazquez-Padron, R.I.; Pham, S.M.; Mateu, D.; Khan, S.; Aitouche, A. An internal ribosome entry site mediates the initiation of soluble guanylyl cyclase beta2 mRNA translation (2008), FEBS J., 275, 3598-3607.
[Zheng 2008] Zheng, J.; Nakatsuji, T.; Roer, R.D.; Watson, R.D. Studies of a receptor guanylyl cyclase cloned from Y-organs of the blue crab (Callinectes sapidus), and its possible functional link to ecdysteroidogenesis (2008), Gen. Comp. Endocrinol., 155, 780-788.
[Kuhn 2009] Kuhn, M. Function and dysfunction of mammalian membrane guanylyl cyclase receptors: lessons from genetic mouse models and implications for human diseases (2009), Handb. Exp. Pharmacol., 191, 47-69.
[Usami 2008] Usami, S.; Kishimoto, I.; Saito, Y.; Harada, M.; Kuwahara, K.; Nakagawa, Y.; Nakanishi, M.; Yasuno, S.; Kangawa, K.; Nakao, K. Association of CT dinucleotide repeat polymorphism in the 5-flanking region of the guanylyl cyclase (GC)-A gene with essential hypertension in the Japanese (2008), Hypertens. Res., 31, 89-96.
[Sharina 2008] Sharina, I.G.; Jelen, F.; Bogatenkova, E.P.; Thomas, A.; Martin, E.; Murad, F. Alpha1 soluble guanylyl cyclase (sGC) splice forms as potential regulators of human sGC activity (2008), J. Biol. Chem., 283, 15104-15113.
[Roy 2008] Roy, B.; Halvey, E.J.; Garthwaite, J. An enzyme-linked receptor mechanism for nitric oxide-activated guanylyl cyclase (2008), J. Biol. Chem., 283, 18841-18851.
[Marro 2008] Marro, M.L.; Peiro, C.; Panayiotou, C.M.; Baliga, R.S.; Meurer, S.; Schmidt, H.H.; Hobbs, A.J. Characterization of the human alpha1 beta1 soluble guanylyl cyclase promoter: key role for NF-kappaB(p50) and CCAAT-binding factors in regulating expression of the nitric oxide receptor (2008), J. Biol. Chem., 283, 20027-20036.
[Hu 2008] Hu, X.; Murata, L.B.; Weichsel, A.; Brailey, J.L.; Roberts, S.A.; Nighorn, A.; Montfort, W.R. Allostery in recombinant soluble guanylyl cyclase from Manduca sexta (2008), J. Biol. Chem., 283, 20968-20977.
[Peshenko 2008] Peshenko, I.V.; Olshevskaya, E.V.; Dizhoor, A.M. Binding of guanylyl cyclase activating protein 1 (GCAP1) to retinal guanylyl cyclase (RetGC1). The role of individual EF-hands (2008), J. Biol. Chem., 283, 21747-21757.
[Maron 2009] Maron, B.A.; Zhang, Y.Y.; Handy, D.E.; Beuve, A.; Tang, S.S.; Loscalzo, J.; Leopold, J.A. Aldosterone increases oxidant stress to impair guanylyl cyclase activity by cysteinyl thiol oxidation in vascular smooth muscle cells (2009), J. Biol. Chem., 284, 7665-7672.
[Frey 2008a] Frey, R.; Mueck, W.; Unger, S.; Artmeier-Brandt, U.; Weimann, G.; Wensing, G. Pharmacokinetics, pharmacodynamics, tolerability, and safety of the soluble guanylate cyclase activator cinaciguat (BAY 58-2667) in healthy male volunteers (2008), J. Clin. Pharmacol., 48, 1400-1410.
[Morton 2008] Morton, D.B.; Stewart, J.A.; Langlais, K.K.; Clemens-Grisham, R.A.; Vermehren, A. Synaptic transmission in neurons that express the Drosophila atypical soluble guanylyl cyclases, Gyc-89Da and Gyc-89Db, is necessary for the successful completion of larval and adult ecdysis (2008), J. Exp. Biol., 211, 1645-1656.
[Snook 2008] Snook, A.E.; Stafford, B.J.; Li, P.; Tan, G.; Huang, L.; Birbe, R.; Schulz, S.; Schnell, M.J.; Thakur, M.; Rothstein, J.L.; Eisenlohr, L.C.; Waldman, S.A. Guanylyl cyclase C-induced immunotherapeutic responses opposing tumor metastases without autoimmunity (2008), J. Natl. Cancer Inst., 100, 950-961.
[Nakachi 2008] Nakachi, M.; Matsumoto, M.; Terry, P.M.; Cerny, R.L.; Moriyama, H. Identification of guanylate cyclases and related signaling proteins in sperm tail from sea stars by mass spectrometry (2008), Mar. Biotechnol., 10, 564-571.
[Duda 2009] Duda, T.; Bharill, S.; Wojtas, I.; Yadav, P.; Gryczynski, I.; Gryczynski, Z.; Sharma, R.K. Atrial natriuretic factor receptor guanylate cyclase signaling: new ATP-regulated transduction motif (2009), Mol. Cell. Biochem., 324, 39-53.
[Maddison 2009] Maddison, L.A.; Lu, J.; Victoroff, T.; Scott, E.; Baier, H.; Chen, W. A gain-of-function screen in zebrafish identifies a guanylate cyclase with a role in neuronal degeneration (2009), Mol. Genet. Genomics, 281, 551-563.
[Mayer 2008] Mayer, B.; Kleschyov, A.L.; Stessel, H.; Russwurm, M.; Munzel, T.; Koesling, D.; Schmidt, K. Inactivation of soluble guanylate cyclase by stoichiometric S-nitrosation (2008), Mol. Pharmacol., 75, 886-891.
[Dhaese 2008b] Dhaese, I.; Vanneste, G.; Sips, P.; Buys, E.S.; Brouckaert, P.; Lefebvre, R.A. Small intestinal motility in soluble guanylate cyclase alpha1 knockout mice: (Jejunal phenotyping of sGCalpha1 knockout mice) (2008), Naunyn Schmiedebergs Arch. Pharmacol., 379, 473-487.
[Kollau 2009] Kollau, A.; Beretta, M.; Russwurm, M.; Koesling, D.; Keung, W.M.; Schmidt, K.; Mayer, B. Mitochondrial nitrite reduction coupled to soluble guanylate cyclase activation: lack of evidence for a role in the bioactivation of nitroglycerin (2009), Nitric Oxide, 20, 53-60.
[Sun 2009] Sun, L.; Wang, H.; Hu, J.; Han, J.; Matsunami, H.; Luo, M. Guanylyl cyclase-D in the olfactory CO2 neurons is activated by bicarbonate (2009), Proc. Natl. Acad. Sci. USA, 106, 2041-2046.
[Lauber 2009] Lauber, T.; Tidten, N.; Matecko, I.; Zeeb, M.; Roesch, P.; Marx, U.C. Design and characterization of a soluble fragment of the extracellular ligand-binding domain of the peptide hormone receptor guanylyl cyclase-C (2009), Protein Eng. Des. Sel., 22, 1-7.
[Mathis 2008] Mathis, K.J.; Emmons, T.L.; Curran, D.F.; Day, J.E.; Tomasselli, A.G. High yield purification of soluble guanylate cyclase from bovine lung (2008), Protein Expr. Purif., 60, 58-63.
[Emmons 2009] Emmons, T.L.; Mathis, K.J.; Shuck, M.E.; Reitz, B.A.; Curran, D.F.; Walker, M.C.; Leone, J.W.; Day, J.E.; Bienkowski, M.J.; Fischer, H.D.; Tomasselli, A.G. Purification and characterization of recombinant human soluble guanylate cyclase produced from baculovirus-infected insect cells (2009), Protein Expr. Purif., 65, 133-139.
[Ma 2010] Ma, X.; Beuve, A.; van den Akker, F. Crystal structure of the signaling helix coiled-coil domain of the beta1 subunit of the soluble guanylyl cyclase (2010), BMC Struct. Biol., 10, 2-2.
[Suryanarayana 2009] Suryanarayana, S.; Goettle, M.; Huebner, M.; Gille, A.; Mou, T.C.; Sprang, S.R.; Richter, M.; Seifert, R. Differential inhibition of various adenylyl cyclase isoforms and soluble guanylyl cyclase by 2,3-O-(2,4,6-trinitrophenyl)-substituted nucleoside 5-triphosphates (2009), J. Pharmacol. Exp. Ther., 330, 687-695.
[Haase 2010] Haase, N.; Haase, T.; Kraehling, J.R.; Behrends, S. Direct fusion of subunits of heterodimeric nitric oxide sensitive guanylyl cyclase leads to functional enzymes with preserved biochemical properties: evidence for isoform specific activation by ciguates (2010), Biochem. Pharmacol., 80, 1676-1683.
[Baskaran 2011a] Baskaran, P.; Heckler, E.J.; van den Akker, F.; Beuve, A. Aspartate 102 in the heme domain of soluble guanylyl cyclase has a key role in NO activation (2011), Biochemistry, 50, 4291-4297.
[Kwezi 2011] Kwezi, L.; Ruzvidzo, O.; Wheeler, J.I.; Govender, K.; Iacuone, S.; Thompson, P.E.; Gehring, C.; Irving, H.R. The phytosulfokine (PSK) receptor is capable of guanylate cyclase activity and enabling cyclic GMP-dependent signaling in plants (2011), J. Biol. Chem., 286, 22580-22588.
[Seeger 2014] Seeger, F.; Quintyn, R.; Tanimoto, A.; Williams, G.J.; Tainer, J.A.; Wysocki, V.H.; Garcin, E.D. Interfacial residues promote an optimal alignment of the catalytic center in human soluble guanylate cyclase: heterodimerization is required but not sufficient for activity (2014), Biochemistry, 53, 2153-2165.
[Allerston 2013] Allerston, C.K.; von Delft, F.; Gileadi, O. Crystal structures of the catalytic domain of human soluble guanylate cyclase (2013), PLoS ONE, 8, e57644.
[Soemmer 2018] Soemmer, A.; Sandner, P.; Behrends, S. BAY 60-2770 activates two isoforms of nitric oxide sensitive guanylyl cyclase Evidence for stable insertion of activator drugs (2018), Biochem. Pharmacol., 147, 10-20 .
[Makino 2018] Makino, R.; Obata, Y.; Tsubaki, M.; Iizuka, T.; Hamajima, Y.; Kato-Yamada, Y.; Mashima, K.; Shiro, Y. Mechanistic insights into the activation of soluble guanylate cyclase by carbon monoxide a multistep mechanism proposed for the BAY 41-2272 induced formation of 5-coordinate CO-heme (2018), Biochemistry, 57, 1620-1631 .
[Duda 2015] Duda, T.; Wen, X.H.; Isayama, T.; Sharma, R.K.; Makino, C.L. Bicarbonate modulates photoreceptor guanylate cyclase (ROS-GC) catalytic activity (2015), J. Biol. Chem., 290, 11052-11060 .
[Otto 2017] Otto, N.M.; McDowell, W.G.; Dickey, D.M.; Potter, L.R. A glutamate-substituted mutant mimics the phosphorylated and active form of guanylyl cyclase-A (2017), Mol. Pharmacol., 92, 67-74 .
[Scheib 2018] Scheib, U.; Broser, M.; Constantin, O.M.; Yang, S.; Gao, S.; Mukherjee, S.; Stehfest, K.; Nagel, G.; Gee, C.E.; Hegemann, P5 Rhodopsin-cyclases for photocontrol of cGMP/cAMP and 2.3 A structure of the adenylyl cyclase domain (2018), Nat. Commun., 9, 2046 .